Organism: Homo sapiens
Source: Almen2009, functional category of intercellular communication
Parent category: ligand

Members (1):
1. JAG1

Category: jagged